Reaction: UDP-alpha-D-galactose:sn-glycerol-3-phosphate 2-alpha-D-galactosyltransferase
KEGG reaction R00853

## Equation
UDP-alpha-D-galactose + sn-Glycerol 3-phosphate <=> UDP + 2-(alpha-D-Galactosyl)-sn-glycerol 3-phosphate

## Compounds
  UDP (C00015, C9H14N2O12P2)
  UDP-alpha-D-galactose (C00052, C15H24N2O17P2)
  sn-Glycerol 3-phosphate (C00093, C3H9O6P)
  2-(alpha-D-Galactosyl)-sn-glycerol 3-phosphate (C04641, C9H19O11P)

## Substrate-product pairs
  UDP / UDP-alpha-D-galactose (RC00005)
  sn-Glycerol 3-phosphate / 2-(alpha-D-Galactosyl)-sn-glycerol 3-phosphate (RC00397)

## Enzymes
  sn-glycerol-3-phosphate 2-alpha-galactosyltransferase (EC 2.4.1.137)

## Cross-references
  RHEA: 14288
